Vorinostat (part 3 of 10)
Homo sapiens, Comparative Toxicogenomics Database, MeSH D000077337

- [Sorafenib co-treated with Vorinostat] results in increased cleavage of CASP3 protein (PMID 18787411)
- TNFSF10 protein promotes the reaction [Vorinostat results in increased cleavage of and results in increased activity of CASP3 protein] (PMID 17410615)
- [Vorinostat co-treated with Bortezomib] results in increased activity of CASP3 protein (PMID 15514602, 21472287)
- [Vorinostat co-treated with Bortezomib] results in increased cleavage of CASP3 protein (PMID 17351739)
- [Vorinostat co-treated with Gemcitabine] results in increased activity of CASP3 protein (PMID 16153448)
- [Vorinostat co-treated with TNFSF10 protein] results in increased activity of CASP3 protein (PMID 19509267)
- [Vorinostat co-treated with TNFSF10 protein] results in increased cleavage of and results in increased activity of CASP3 protein (PMID 19643600)
- [Vorinostat co-treated with Zoledronic Acid] results in increased activity of CASP3 protein (PMID 18025282)
- Vorinostat promotes the reaction [Doxorubicin results in increased cleavage of CASP3 protein] (PMID 20957741)
- Vorinostat promotes the reaction [Zoledronic Acid results in increased activity of CASP3 protein] (PMID 18025282)
- [Vorinostat results in increased activity of CASP3 protein] which results in increased abundance of Reactive Oxygen Species (PMID 21652541)
- Vorinostat results in increased cleavage of and results in increased activity of CASP3 protein (PMID 11979447, 17410615, 19631782)
- [Bortezomib co-treated with Vorinostat] results in increased activity of CASP4 protein (PMID 18641367)
- PMAIP1 protein promotes the reaction [[Bortezomib co-treated with Vorinostat] results in increased activity of CASP4 protein] (PMID 18641367)
- [Vorinostat co-treated with Cisplatin] results in increased activity of CASP4 protein (PMID 19280190)
- [Decitabine co-treated with Vorinostat] affects the expression of CASP7 mRNA (PMID 17330099)
- benzyloxycarbonyl-valyl-alanyl-aspartic acid analog inhibits the reaction [[Vorinostat co-treated with TNFSF10 protein] affects the localization of CASP8 protein] (PMID 19643600)
- benzyloxycarbonyl-valyl-alanyl-aspartic acid analog inhibits the reaction [[Vorinostat co-treated with TNFSF10 protein] results in increased activity of CASP8 protein] (PMID 19643600)
- [Bortezomib co-treated with Vorinostat] results in increased activity of CASP8 protein (PMID 18005386, 18641367)
- [Bortezomib co-treated with Vorinostat] results in increased cleavage of and results in increased activity of CASP8 protein (PMID 12893773)
- Bortezomib promotes the reaction [Vorinostat results in increased activity of CASP8 protein] (PMID 15173093)
- CASP8 protein affects the susceptibility to [Resveratrol co-treated with Vorinostat] (PMID 22923501)
- EIF2AK3 protein promotes the reaction [[Sorafenib co-treated with Vorinostat] promotes the reaction [FAS protein binds to FADD protein binds to CASP8 protein]] (PMID 18787411)
- EIF2AK3 protein promotes the reaction [[Sorafenib co-treated with Vorinostat] results in increased cleavage of CASP8 protein] (PMID 18787411)
- manganese(III)-tetrakis(4-benzoic acid)porphyrin inhibits the reaction [[Resveratrol co-treated with Vorinostat] results in increased cleavage of CASP8 protein] (PMID 22923501)
- [NOG protein co-treated with Vorinostat co-treated with dorsomorphin co-treated with 4-(5-benzo(1,3)dioxol-5-yl-4-pyridin-2-yl-1H-imidazol-2-yl)benzamide] results in increased expression of CASP8 mRNA (PMID 27188386)
- [Panobinostat co-treated with Vorinostat] results in increased cleavage of CASP8 protein (PMID 22923501)
- [perifosine co-treated with Vorinostat] results in increased activity of CASP8 protein (PMID 15781658)
- [Resveratrol co-treated with Vorinostat] results in increased cleavage of CASP8 protein (PMID 22923501)
- [Sorafenib co-treated with Vorinostat] promotes the reaction [CASP8 protein binds to FAS protein binds to FADD protein] (PMID 18787411)
- [Sorafenib co-treated with Vorinostat] results in increased cleavage of CASP8 protein (PMID 18787411)
- TNFSF10 protein promotes the reaction [Vorinostat results in increased cleavage of and results in increased activity of CASP8 protein] (PMID 17410615)
- [Vorinostat co-treated with Bortezomib] results in increased cleavage of CASP8 protein (PMID 17351739)
- [Vorinostat co-treated with TNFSF10 protein] affects the localization of CASP8 protein (PMID 19643600)
- [Vorinostat co-treated with TNFSF10 protein] results in increased activity of CASP8 protein (PMID 19509267, 19643600)
- [Vorinostat co-treated with TNFSF10 protein] results in increased cleavage of and results in increased activity of CASP8 protein (PMID 19643600)
- Vorinostat results in increased cleavage of and results in increased activity of CASP8 protein (PMID 17410615)
- [Bortezomib co-treated with Vorinostat] results in increased activity of CASP9 protein (PMID 18005386, 18641367)
- [Bortezomib co-treated with Vorinostat] results in increased cleavage of and results in increased activity of CASP9 protein (PMID 12893773)
- Bortezomib promotes the reaction [Vorinostat results in increased activity of CASP9 protein] (PMID 15173093)
- [Vorinostat co-treated with TNFSF10 protein] results in increased cleavage of and results in increased activity of CASP9 protein (PMID 19643600)
- [NOG protein co-treated with Vorinostat co-treated with dorsomorphin co-treated with 4-(5-benzo(1,3)dioxol-5-yl-4-pyridin-2-yl-1H-imidazol-2-yl)benzamide] results in decreased expression of CCDC136 mRNA (PMID 27188386)
- [NOG protein co-treated with Vorinostat co-treated with dorsomorphin co-treated with 4-(5-benzo(1,3)dioxol-5-yl-4-pyridin-2-yl-1H-imidazol-2-yl)benzamide] results in increased expression of CCDC3 mRNA (PMID 27188386)
- [NOG protein co-treated with Vorinostat co-treated with dorsomorphin co-treated with 4-(5-benzo(1,3)dioxol-5-yl-4-pyridin-2-yl-1H-imidazol-2-yl)benzamide] results in increased expression of CCK mRNA (PMID 27188386)
- [NOG protein co-treated with Vorinostat co-treated with dorsomorphin co-treated with 4-(5-benzo(1,3)dioxol-5-yl-4-pyridin-2-yl-1H-imidazol-2-yl)benzamide] results in decreased expression of CCKBR mRNA (PMID 27188386)
- [NOG protein co-treated with Vorinostat co-treated with dorsomorphin co-treated with 4-(5-benzo(1,3)dioxol-5-yl-4-pyridin-2-yl-1H-imidazol-2-yl)benzamide] results in increased expression of CCL2 mRNA (PMID 27188386)
- [NOG protein co-treated with Vorinostat co-treated with dorsomorphin co-treated with 4-(5-benzo(1,3)dioxol-5-yl-4-pyridin-2-yl-1H-imidazol-2-yl)benzamide] results in increased expression of CCL20 mRNA (PMID 27188386)
- [NOG protein co-treated with Vorinostat co-treated with dorsomorphin co-treated with 4-(5-benzo(1,3)dioxol-5-yl-4-pyridin-2-yl-1H-imidazol-2-yl)benzamide] results in increased expression of CCM2L mRNA (PMID 27188386)
- [17-(dimethylaminoethylamino)-17-demethoxygeldanamycin co-treated with Vorinostat] results in decreased expression of CCND1 protein (PMID 19440035)
- Acetylcysteine inhibits the reaction [[Vorinostat co-treated with Butyrates] results in decreased expression of CCND1 protein] (PMID 15173093)
- Boc-D-FMK inhibits the reaction [[Bortezomib co-treated with Vorinostat] results in decreased expression of CCND1 protein] (PMID 15173093)
- [Bortezomib co-treated with Vorinostat] results in decreased expression of CCND1 protein (PMID 12893773, 15173093)
- [[Bortezomib co-treated with Vorinostat] results in increased abundance of Reactive Oxygen Species] which results in decreased expression of CCND1 protein (PMID 15173093)
- [Cisplatin co-treated with Pemetrexed co-treated with Vorinostat] results in decreased expression of CCND1 protein (PMID 19351772)
- [Decitabine co-treated with Vorinostat] results in decreased expression of CCND1 protein (PMID 17417771)
- TNFSF10 protein promotes the reaction [Vorinostat results in decreased expression of CCND1 protein] (PMID 19509267)
- Vorinostat inhibits the reaction [TNF protein results in increased expression of CCND1 protein] (PMID 16377638)
- Vorinostat inhibits the reaction [Oxygen deficiency results in increased expression of CD44 protein] (PMID 26305601)
- [NOG protein co-treated with Vorinostat co-treated with dorsomorphin co-treated with 4-(5-benzo(1,3)dioxol-5-yl-4-pyridin-2-yl-1H-imidazol-2-yl)benzamide] results in increased expression of CD52 mRNA (PMID 27188386)
- [Decitabine co-treated with Vorinostat] affects the expression of CD9 mRNA (PMID 17330099)
- [NOG protein co-treated with Vorinostat co-treated with dorsomorphin co-treated with 4-(5-benzo(1,3)dioxol-5-yl-4-pyridin-2-yl-1H-imidazol-2-yl)benzamide] results in increased expression of CD9 mRNA (PMID 27188386)
- [NOG protein co-treated with Vorinostat co-treated with dorsomorphin co-treated with 4-(5-benzo(1,3)dioxol-5-yl-4-pyridin-2-yl-1H-imidazol-2-yl)benzamide] results in increased expression of CDCA7L mRNA (PMID 27188386)
- Decitabine promotes the reaction [Vorinostat results in increased expression of CDH1 mRNA] (PMID 17417771)
- [NOG protein co-treated with Vorinostat co-treated with dorsomorphin co-treated with 4-(5-benzo(1,3)dioxol-5-yl-4-pyridin-2-yl-1H-imidazol-2-yl)benzamide] results in increased expression of CDH1 mRNA (PMID 27188386)
- [NOG protein co-treated with Vorinostat co-treated with dorsomorphin co-treated with 4-(5-benzo(1,3)dioxol-5-yl-4-pyridin-2-yl-1H-imidazol-2-yl)benzamide] results in increased expression of CDH18 mRNA (PMID 27188386)
- [NOG protein co-treated with Vorinostat co-treated with dorsomorphin co-treated with 4-(5-benzo(1,3)dioxol-5-yl-4-pyridin-2-yl-1H-imidazol-2-yl)benzamide] results in increased expression of CDH6 mRNA (PMID 27188386)
- [NOG protein co-treated with Vorinostat co-treated with dorsomorphin co-treated with 4-(5-benzo(1,3)dioxol-5-yl-4-pyridin-2-yl-1H-imidazol-2-yl)benzamide] results in increased expression of CDH9 mRNA (PMID 27188386)
- [17-(dimethylaminoethylamino)-17-demethoxygeldanamycin co-treated with Vorinostat] results in decreased expression of CDK4 protein (PMID 19440035)
- [NOG protein co-treated with Vorinostat co-treated with dorsomorphin co-treated with 4-(5-benzo(1,3)dioxol-5-yl-4-pyridin-2-yl-1H-imidazol-2-yl)benzamide] results in increased expression of CDK5R1 mRNA (PMID 27188386)
- [NOG protein co-treated with Vorinostat co-treated with dorsomorphin co-treated with 4-(5-benzo(1,3)dioxol-5-yl-4-pyridin-2-yl-1H-imidazol-2-yl)benzamide] results in increased expression of CDK6 mRNA (PMID 27188386)
- [Bortezomib co-treated with Vorinostat] results in increased cleavage of CDKN1A protein (PMID 15173093)
- [Bortezomib co-treated with Vorinostat] results in increased expression of and results in increased cleavage of CDKN1A protein (PMID 12893773)
- [Cisplatin co-treated with Pemetrexed co-treated with Vorinostat] results in increased expression of CDKN1A protein (PMID 19351772)
- [Fluorouracil co-treated with Irinotecan co-treated with Vorinostat] results in increased expression of CDKN1A protein (PMID 15754201)
- SP1 protein promotes the reaction [Vorinostat results in increased expression of CDKN1A mRNA] (PMID 11126357)
- SP3 protein promotes the reaction [Vorinostat results in increased expression of CDKN1A mRNA] (PMID 11126357)
- TNFSF10 protein promotes the reaction [Vorinostat results in increased expression of CDKN1A protein] (PMID 19509267)
- Tretinoin promotes the reaction [Vorinostat results in increased expression of CDKN1A mRNA] (PMID 17431121)
- Tretinoin promotes the reaction [Vorinostat results in increased expression of CDKN1A protein] (PMID 17431121)
- [Vorinostat co-treated with Bortezomib] results in increased expression of CDKN1A protein (PMID 19220424)
- [Bortezomib co-treated with Vorinostat] results in increased cleavage of CDKN1B protein (PMID 15173093)
- Tretinoin promotes the reaction [Vorinostat results in increased expression of CDKN1B mRNA] (PMID 17431121)
- Tretinoin promotes the reaction [Vorinostat results in increased expression of CDKN1B protein] (PMID 17431121)
- [Vorinostat co-treated with Bortezomib] results in increased expression of CDKN1B protein (PMID 19220424)
- [Vorinostat co-treated with Imatinib Mesylate] results in increased expression of CDKN1B protein (PMID 12446442)
- CDKN1C mutant form inhibits the reaction [[(+)-JQ1 compound co-treated with Vorinostat] results in increased cleavage of PARP1 protein] (PMID 26390243)
- [Vorinostat co-treated with Decitabine] results in increased expression of CDKN1C mRNA (PMID 17417771)
- [NOG protein co-treated with Vorinostat co-treated with dorsomorphin co-treated with 4-(5-benzo(1,3)dioxol-5-yl-4-pyridin-2-yl-1H-imidazol-2-yl)benzamide] results in increased expression of CDON mRNA (PMID 27188386)
- [Vorinostat co-treated with Isotretinoin] results in increased expression of CEACAM5 mRNA (PMID 18769122)
- [NOG protein co-treated with Vorinostat co-treated with dorsomorphin co-treated with 4-(5-benzo(1,3)dioxol-5-yl-4-pyridin-2-yl-1H-imidazol-2-yl)benzamide] results in increased expression of CEBPD mRNA (PMID 27188386)
- [NOG protein co-treated with Vorinostat co-treated with dorsomorphin co-treated with 4-(5-benzo(1,3)dioxol-5-yl-4-pyridin-2-yl-1H-imidazol-2-yl)benzamide] results in decreased expression of CELF2-AS1 mRNA (PMID 27188386)
- [NOG protein co-treated with Vorinostat co-treated with dorsomorphin co-treated with 4-(5-benzo(1,3)dioxol-5-yl-4-pyridin-2-yl-1H-imidazol-2-yl)benzamide] results in decreased expression of CEMIP2 mRNA (PMID 27188386)
- [NOG protein co-treated with Vorinostat co-treated with dorsomorphin co-treated with 4-(5-benzo(1,3)dioxol-5-yl-4-pyridin-2-yl-1H-imidazol-2-yl)benzamide] results in increased expression of CEP126 mRNA (PMID 27188386)
- [NOG protein co-treated with Vorinostat co-treated with dorsomorphin co-treated with 4-(5-benzo(1,3)dioxol-5-yl-4-pyridin-2-yl-1H-imidazol-2-yl)benzamide] results in increased expression of CEP85L mRNA (PMID 27188386)
- [NOG protein co-treated with Vorinostat co-treated with dorsomorphin co-treated with 4-(5-benzo(1,3)dioxol-5-yl-4-pyridin-2-yl-1H-imidazol-2-yl)benzamide] results in increased expression of CERS3 mRNA (PMID 27188386)
- [NOG protein co-treated with Vorinostat co-treated with dorsomorphin co-treated with 4-(5-benzo(1,3)dioxol-5-yl-4-pyridin-2-yl-1H-imidazol-2-yl)benzamide] results in increased expression of CFAP20DC mRNA (PMID 27188386)
- [NOG protein co-treated with Vorinostat co-treated with dorsomorphin co-treated with 4-(5-benzo(1,3)dioxol-5-yl-4-pyridin-2-yl-1H-imidazol-2-yl)benzamide] results in increased expression of CFAP300 mRNA (PMID 27188386)
- [NOG protein co-treated with Vorinostat co-treated with dorsomorphin co-treated with 4-(5-benzo(1,3)dioxol-5-yl-4-pyridin-2-yl-1H-imidazol-2-yl)benzamide] results in increased expression of CFAP95 mRNA (PMID 27188386)
- benzyloxycarbonyl-valyl-alanyl-aspartic acid analog inhibits the reaction [[Vorinostat co-treated with TNFSF10 protein] affects the localization of CFLAR protein] (PMID 19643600)
- benzyloxycarbonyl-valyl-alanyl-aspartic acid analog inhibits the reaction [[Vorinostat co-treated with TNFSF10 protein] results in decreased expression of CFLAR protein] (PMID 19643600)
- [Vorinostat co-treated with TNFSF10 protein] affects the localization of CFLAR protein (PMID 19643600)
- [Vorinostat co-treated with TNFSF10 protein] results in decreased expression of CFLAR protein (PMID 19643600)
- Vorinostat inhibits the reaction [TNF protein results in increased expression of CFLAR protein] (PMID 16377638)
- [NOG protein co-treated with Vorinostat co-treated with dorsomorphin co-treated with 4-(5-benzo(1,3)dioxol-5-yl-4-pyridin-2-yl-1H-imidazol-2-yl)benzamide] results in increased expression of CHL1 mRNA (PMID 27188386)
- [NOG protein co-treated with Vorinostat co-treated with dorsomorphin co-treated with 4-(5-benzo(1,3)dioxol-5-yl-4-pyridin-2-yl-1H-imidazol-2-yl)benzamide] results in increased expression of CHN2 mRNA (PMID 27188386)
- [NOG protein co-treated with Vorinostat co-treated with dorsomorphin co-treated with 4-(5-benzo(1,3)dioxol-5-yl-4-pyridin-2-yl-1H-imidazol-2-yl)benzamide] results in increased expression of CHRM3 mRNA (PMID 27188386)
- [NOG protein co-treated with Vorinostat co-treated with dorsomorphin co-treated with 4-(5-benzo(1,3)dioxol-5-yl-4-pyridin-2-yl-1H-imidazol-2-yl)benzamide] results in increased expression of CHST9 mRNA (PMID 27188386)
- [Vorinostat co-treated with TNFSF10 protein] results in decreased expression of CHUK protein (PMID 16450389)
- Vorinostat inhibits the reaction [TNF protein results in increased activity of CHUK protein] (PMID 16377638)
- [NOG protein co-treated with Vorinostat co-treated with dorsomorphin co-treated with 4-(5-benzo(1,3)dioxol-5-yl-4-pyridin-2-yl-1H-imidazol-2-yl)benzamide] results in increased expression of CIMAP3 mRNA (PMID 27188386)
- [NOG protein co-treated with Vorinostat co-treated with dorsomorphin co-treated with 4-(5-benzo(1,3)dioxol-5-yl-4-pyridin-2-yl-1H-imidazol-2-yl)benzamide] results in increased expression of CLCN5 mRNA (PMID 27188386)
- [NOG protein co-treated with Vorinostat co-treated with dorsomorphin co-treated with 4-(5-benzo(1,3)dioxol-5-yl-4-pyridin-2-yl-1H-imidazol-2-yl)benzamide] results in increased expression of CLDN4 mRNA (PMID 27188386)
- [NOG protein co-treated with Vorinostat co-treated with dorsomorphin co-treated with 4-(5-benzo(1,3)dioxol-5-yl-4-pyridin-2-yl-1H-imidazol-2-yl)benzamide] results in increased expression of CLDN7 mRNA (PMID 27188386)
- [NOG protein co-treated with Vorinostat co-treated with dorsomorphin co-treated with 4-(5-benzo(1,3)dioxol-5-yl-4-pyridin-2-yl-1H-imidazol-2-yl)benzamide] results in decreased expression of CLGN mRNA (PMID 27188386)
- [NOG protein co-treated with Vorinostat co-treated with dorsomorphin co-treated with 4-(5-benzo(1,3)dioxol-5-yl-4-pyridin-2-yl-1H-imidazol-2-yl)benzamide] results in increased expression of CMTM1 mRNA (PMID 27188386)
- [NOG protein co-treated with Vorinostat co-treated with dorsomorphin co-treated with 4-(5-benzo(1,3)dioxol-5-yl-4-pyridin-2-yl-1H-imidazol-2-yl)benzamide] results in decreased expression of CNKSR2 mRNA (PMID 27188386)
- [NOG protein co-treated with Vorinostat co-treated with dorsomorphin co-treated with 4-(5-benzo(1,3)dioxol-5-yl-4-pyridin-2-yl-1H-imidazol-2-yl)benzamide] results in increased expression of CNRIP1 mRNA (PMID 27188386)
- [NOG protein co-treated with Vorinostat co-treated with dorsomorphin co-treated with 4-(5-benzo(1,3)dioxol-5-yl-4-pyridin-2-yl-1H-imidazol-2-yl)benzamide] results in increased expression of CNTN3 mRNA (PMID 27188386)
- [NOG protein co-treated with Vorinostat co-treated with dorsomorphin co-treated with 4-(5-benzo(1,3)dioxol-5-yl-4-pyridin-2-yl-1H-imidazol-2-yl)benzamide] results in decreased expression of COCH mRNA (PMID 27188386)
- [NOG protein co-treated with Vorinostat co-treated with dorsomorphin co-treated with 4-(5-benzo(1,3)dioxol-5-yl-4-pyridin-2-yl-1H-imidazol-2-yl)benzamide] results in increased expression of COL11A2 mRNA (PMID 27188386)
- [NOG protein co-treated with Vorinostat co-treated with dorsomorphin co-treated with 4-(5-benzo(1,3)dioxol-5-yl-4-pyridin-2-yl-1H-imidazol-2-yl)benzamide] results in increased expression of COL13A1 mRNA (PMID 27188386)
- [NOG protein co-treated with Vorinostat co-treated with dorsomorphin co-treated with 4-(5-benzo(1,3)dioxol-5-yl-4-pyridin-2-yl-1H-imidazol-2-yl)benzamide] results in increased expression of COL1A2 mRNA (PMID 27188386)
- [NOG protein co-treated with Vorinostat co-treated with dorsomorphin co-treated with 4-(5-benzo(1,3)dioxol-5-yl-4-pyridin-2-yl-1H-imidazol-2-yl)benzamide] results in increased expression of COL23A1 mRNA (PMID 27188386)
- ELF3 protein inhibits the reaction [Vorinostat inhibits the reaction [IL1A protein results in decreased expression of COL2A1 mRNA]] (PMID 34250664)
- ELF3 protein inhibits the reaction [Vorinostat inhibits the reaction [IL1A protein results in decreased expression of COL2A1 protein]] (PMID 34250664)
- Vorinostat inhibits the reaction [IL1A protein results in decreased expression of COL2A1 mRNA] (PMID 34250664)
- Vorinostat inhibits the reaction [IL1A protein results in decreased expression of COL2A1 protein] (PMID 34250664)
- [NOG protein co-treated with Vorinostat co-treated with dorsomorphin co-treated with 4-(5-benzo(1,3)dioxol-5-yl-4-pyridin-2-yl-1H-imidazol-2-yl)benzamide] results in increased expression of COL4A3 mRNA (PMID 27188386)
- [NOG protein co-treated with Vorinostat co-treated with dorsomorphin co-treated with 4-(5-benzo(1,3)dioxol-5-yl-4-pyridin-2-yl-1H-imidazol-2-yl)benzamide] results in increased expression of COL4A4 mRNA (PMID 27188386)
- [NOG protein co-treated with Vorinostat co-treated with dorsomorphin co-treated with 4-(5-benzo(1,3)dioxol-5-yl-4-pyridin-2-yl-1H-imidazol-2-yl)benzamide] results in increased expression of COL9A2 mRNA (PMID 27188386)
- [NOG protein co-treated with Vorinostat co-treated with dorsomorphin co-treated with 4-(5-benzo(1,3)dioxol-5-yl-4-pyridin-2-yl-1H-imidazol-2-yl)benzamide] results in increased expression of COLEC12 mRNA (PMID 27188386)
- [NOG protein co-treated with Vorinostat co-treated with dorsomorphin co-treated with 4-(5-benzo(1,3)dioxol-5-yl-4-pyridin-2-yl-1H-imidazol-2-yl)benzamide] results in increased expression of CORO2A mRNA (PMID 27188386)
- [NOG protein co-treated with Vorinostat co-treated with dorsomorphin co-treated with 4-(5-benzo(1,3)dioxol-5-yl-4-pyridin-2-yl-1H-imidazol-2-yl)benzamide] results in increased expression of CORO7 mRNA (PMID 27188386)
- [NOG protein co-treated with Vorinostat co-treated with dorsomorphin co-treated with 4-(5-benzo(1,3)dioxol-5-yl-4-pyridin-2-yl-1H-imidazol-2-yl)benzamide] results in increased expression of CPE mRNA (PMID 27188386)
- [NOG protein co-treated with Vorinostat co-treated with dorsomorphin co-treated with 4-(5-benzo(1,3)dioxol-5-yl-4-pyridin-2-yl-1H-imidazol-2-yl)benzamide] results in increased expression of CPED1 mRNA (PMID 27188386)
- [NOG protein co-treated with Vorinostat co-treated with dorsomorphin co-treated with 4-(5-benzo(1,3)dioxol-5-yl-4-pyridin-2-yl-1H-imidazol-2-yl)benzamide] results in increased expression of CRABP2 mRNA (PMID 27188386)
- Vorinostat promotes the reaction [PML protein binds to CREBBP protein] (PMID 19631782)
- Vorinostat promotes the reaction [TP53 protein binds to PML protein binds to CREBBP protein] (PMID 19631782)
- [NOG protein co-treated with Vorinostat co-treated with dorsomorphin co-treated with 4-(5-benzo(1,3)dioxol-5-yl-4-pyridin-2-yl-1H-imidazol-2-yl)benzamide] results in increased expression of CRIM1 mRNA (PMID 27188386)
- [Dasatinib co-treated with Vorinostat] results in decreased phosphorylation of CRKL protein (PMID 17020995)
- [NOG protein co-treated with Vorinostat co-treated with dorsomorphin co-treated with 4-(5-benzo(1,3)dioxol-5-yl-4-pyridin-2-yl-1H-imidazol-2-yl)benzamide] results in increased expression of CSRP1 mRNA (PMID 27188386)
- [Decitabine co-treated with Vorinostat] affects the expression of CST3 mRNA (PMID 17330099)
- [NOG protein co-treated with Vorinostat co-treated with dorsomorphin co-treated with 4-(5-benzo(1,3)dioxol-5-yl-4-pyridin-2-yl-1H-imidazol-2-yl)benzamide] results in increased expression of CTHRC1 mRNA (PMID 27188386)
- [Decitabine co-treated with Vorinostat] affects the expression of CTNNA1 mRNA (PMID 17330099)
- Vorinostat results in increased expression of and results in increased activity of CTNNB1 protein (PMID 17417771)
- [NOG protein co-treated with Vorinostat co-treated with dorsomorphin co-treated with 4-(5-benzo(1,3)dioxol-5-yl-4-pyridin-2-yl-1H-imidazol-2-yl)benzamide] results in decreased expression of CTNND2 mRNA (PMID 27188386)
- [NOG protein co-treated with Vorinostat co-treated with dorsomorphin co-treated with 4-(5-benzo(1,3)dioxol-5-yl-4-pyridin-2-yl-1H-imidazol-2-yl)benzamide] results in increased expression of CTSC mRNA (PMID 27188386)
- [Decitabine co-treated with Vorinostat] affects the expression of CTSH mRNA (PMID 17330099)
- [NOG protein co-treated with Vorinostat co-treated with dorsomorphin co-treated with 4-(5-benzo(1,3)dioxol-5-yl-4-pyridin-2-yl-1H-imidazol-2-yl)benzamide] results in increased expression of CTSO mRNA (PMID 27188386)
- [Decitabine co-treated with Vorinostat] affects the expression of CTSZ mRNA (PMID 17330099)
- [NOG protein co-treated with Vorinostat co-treated with dorsomorphin co-treated with 4-(5-benzo(1,3)dioxol-5-yl-4-pyridin-2-yl-1H-imidazol-2-yl)benzamide] results in decreased expression of CTTNBP2NL mRNA (PMID 27188386)
- [NOG protein co-treated with Vorinostat co-treated with dorsomorphin co-treated with 4-(5-benzo(1,3)dioxol-5-yl-4-pyridin-2-yl-1H-imidazol-2-yl)benzamide] results in increased expression of CXCL12 mRNA (PMID 27188386)
- [NOG protein co-treated with Vorinostat co-treated with dorsomorphin co-treated with 4-(5-benzo(1,3)dioxol-5-yl-4-pyridin-2-yl-1H-imidazol-2-yl)benzamide] results in increased expression of CXCL14 mRNA (PMID 27188386)
- [NOG protein co-treated with Vorinostat co-treated with dorsomorphin co-treated with 4-(5-benzo(1,3)dioxol-5-yl-4-pyridin-2-yl-1H-imidazol-2-yl)benzamide] results in increased expression of CXCL5 mRNA (PMID 27188386)
- BAY 11-7085 inhibits the reaction [Vorinostat results in increased expression of CXCL8 mRNA] (PMID 15300209)
- Bortezomib inhibits the reaction [Vorinostat results in increased expression of CXCL8 mRNA] (PMID 15514602)
- TNFSF10 protein promotes the reaction [Vorinostat results in decreased expression of CXCL8 protein] (PMID 19509267)
- [NOG protein co-treated with Vorinostat co-treated with dorsomorphin co-treated with 4-(5-benzo(1,3)dioxol-5-yl-4-pyridin-2-yl-1H-imidazol-2-yl)benzamide] results in decreased expression of CXCR4 mRNA (PMID 27188386)
- [NOG protein co-treated with Vorinostat co-treated with dorsomorphin co-treated with 4-(5-benzo(1,3)dioxol-5-yl-4-pyridin-2-yl-1H-imidazol-2-yl)benzamide] results in increased expression of CXXC5 mRNA (PMID 27188386)
- [NOG protein co-treated with Vorinostat co-treated with dorsomorphin co-treated with 4-(5-benzo(1,3)dioxol-5-yl-4-pyridin-2-yl-1H-imidazol-2-yl)benzamide] results in decreased expression of CYAT1 mRNA (PMID 27188386)
- [Bortezomib co-treated with Vorinostat] affects the localization of CYCS protein (PMID 12893773)
- [perifosine co-treated with Vorinostat] affects the localization of CYCS protein (PMID 15781658)
- [Vorinostat co-treated with Tetrachlorodibenzodioxin] results in increased activity of CYP1A1 protein (PMID 27830268)
- Vorinostat promotes the reaction [Benzo(a)pyrene results in increased expression of CYP1A1 mRNA] (PMID 27830268)
- Vorinostat promotes the reaction [Benzo(a)pyrene results in increased expression of CYP1A1 protein] (PMID 27830268)
- [NOG protein co-treated with Vorinostat co-treated with dorsomorphin co-treated with 4-(5-benzo(1,3)dioxol-5-yl-4-pyridin-2-yl-1H-imidazol-2-yl)benzamide] results in increased expression of CYP1B1 mRNA (PMID 27188386)
- Vorinostat inhibits the reaction [Benzo(a)pyrene results in increased expression of CYP1B1 mRNA] (PMID 15713371)
- [NOG protein co-treated with Vorinostat co-treated with dorsomorphin co-treated with 4-(5-benzo(1,3)dioxol-5-yl-4-pyridin-2-yl-1H-imidazol-2-yl)benzamide] results in increased expression of CYTL1 mRNA (PMID 27188386)
- [NOG protein co-treated with Vorinostat co-treated with dorsomorphin co-treated with 4-(5-benzo(1,3)dioxol-5-yl-4-pyridin-2-yl-1H-imidazol-2-yl)benzamide] results in increased expression of DACT1 mRNA (PMID 27188386)
- [NOG protein co-treated with Vorinostat co-treated with dorsomorphin co-treated with 4-(5-benzo(1,3)dioxol-5-yl-4-pyridin-2-yl-1H-imidazol-2-yl)benzamide] results in decreased expression of DACT3-AS1 mRNA (PMID 27188386)
- [NOG protein co-treated with Vorinostat co-treated with dorsomorphin co-treated with 4-(5-benzo(1,3)dioxol-5-yl-4-pyridin-2-yl-1H-imidazol-2-yl)benzamide] results in decreased expression of DAPK2 mRNA (PMID 27188386)
- Vorinostat promotes the reaction [PML protein binds to DAXX protein] (PMID 19631782)
- [NOG protein co-treated with Vorinostat co-treated with dorsomorphin co-treated with 4-(5-benzo(1,3)dioxol-5-yl-4-pyridin-2-yl-1H-imidazol-2-yl)benzamide] results in decreased expression of DAZAP2 mRNA (PMID 27188386)
